# LATS2 (large tumor suppressor kinase 2)

Organism: Homo sapiens
Source: PhosphoSitePlus kinase-substrate dataset
Notation: residue and position, then seven residues on each side, with modifiable residues in lower case

Substrates (18):
- KIF23 (kinesin family member 23): S814 LRHRRsRsAGDRWVD in MKLP1_Arf_bdg (in vitro); S716 QLHRRsNsCsSISVA (in vivo)
- PRPS1 (phosphoribosyl pyrophosphate synthetase 1): S285 EDkMKHCsKIQVIDI in Pribosyl_synth (in vivo and in vitro)
- RPTOR (regulatory associated protein of MTOR complex 1): S606 SAHEkLYsLLSDPIP in HEAT (in vivo)
- PQBP1 (polyglutamine binding protein 1): S247 FQQRPYPsPGAVLRA (in vivo and in vitro)
- PRPS2 (phosphoribosyl pyrophosphate synthetase 2): T285 EDkMkHCtKIQVIDI in Pribosyl_synth (in vivo and in vitro)
- MTF1 (metal regulatory transcription factor 1): S152 EGCPRTysTAGNLRT in zf-C2H2 (in vivo)
- AMOTL2 (angiomotin like 2): S159 HGHVRsLsERLLQLs (in vivo)
- YAP1 (Yes1 associated transcriptional regulator): S397 tyHSRDEstDsGLsM (in vivo and in vitro); S109 KsHsRQAstDAGtAG (in vivo); S127 PQHVRAHssPAsLQL (in vivo); S127 PQHVRAHssPASLQL (in vivo and in vitro); S109 ksHsRQAstDAGtAG (in vivo); S381 TYHSRDEsTDsGLsM (in vivo); S61 IVHVRGDsEtDLEAL (in vivo); S164 AQHLRQssFEIPDDV (in vivo)
- CDC26 (cell division cycle 26): T7 _MLRRKPtRLELKLD in ANAPC_CDC26 (in vivo and in vitro)
- SNAI2 (snail family transcriptional repressor 2): T208 QGHIRtHtGEkPFSC (in vivo and in vitro)
- INCENP (inner centromere protein): S894 RYHKRtssAVWNsPP (in vitro)
- ABL1 (ABL proto-oncogene 1, non-receptor tyrosine kinase): T197 VYHYRINtASDGKLy in SH2 (in vivo and in vitro)
- WWTR1 (WW domain containing transcription regulator 1): S89 AQHVRsHssPAsLQL (in vivo)
- YWHAG (tyrosine 3-monooxygenase/tryptophan 5-monooxygenase activation protein gamma): S59 VVGARRSsWRVISsI in 14-3-3 (in vivo and in vitro)
- CDKN1A (cyclin dependent kinase inhibitor 1A): S146 GRkRRQtsMTDFyHs (in vivo and in vitro)
- SNAI1 (snail family transcriptional repressor 1): T203 QGHVRtHtGEkPFSC (in vivo and in vitro)
- LATS2 (large tumor suppressor kinase 2): S835 GSHVRQDsMEPSDLW in Pkinase (in vitro)
- AMOT (angiomotin): S175 QGHVRSLsERLMQMS (in vivo and in vitro)
